1'H-5alpha-Cholest-2-eno[3,2-b]indole
KEGG compound C15445

Properties:
Formula: C33H49N
Exact mass: 459.3865
Mol weight: 459.7489

Cross-references:
PubChem: 17396442
ChEBI: 79943
NIKKAJI: J119.129B
